EC 1.1.1.267: 1-deoxy-D-xylulose-5-phosphate reductoisomerase (BRENDA) (part 4 of 7)
Reaction: 2-C-methyl-D-erythritol 4-phosphate + NADP+ = 1-deoxy-D-xylulose 5-phosphate + NADPH + H+
Inhibitors (-) in Plasmodium falciparum: [(3,4-dichlorophenyl)([2-[hydroxy(methyl)amino]-2-oxoethyl]sulfanyl)methyl]phosphonic acid [Kesharwani 2021]; [1-(3,4-dichlorophenyl)-3-[formyl(hydroxy)amino]propyl]phosphonic acid (inhibition of strain D2d) [Kesharwani 2021]; [3-[acetyl(hydroxy)amino]-1-(3,4-dichlorophenyl)propyl]phosphonic acid (inhibition of strain D2d) [Kesharwani 2021]; [4-(2-acetylanilino)-4-oxobutyl]phosphonic acid [Kesharwani 2021]; [4-(2-fluoroanilino)-4-oxobutyl]phosphonic acid [Kesharwani 2021]; [4-[2-(methanesulfonyl)anilino]-4-oxobutyl]phosphonic acid [Kesharwani 2021]; 3,3-dimethyl-11-phenyl-2,3,4,5,10,11-hexahydro-1H-dibenzo[b,e][1,4]diazepin-1-one (the inhibitor is believed to hamper the captivating step of the synthetic pathway, as a result of which inadequacy of IPP pool will definitely foster the endurance of parasite in the intraerythrocytic stage) [Sharma 2020]; 4-(1-(4-hydroxy-2-oxo-2H-chromen-3-yl)-2-methylpropyl)-5-methyl-2-(4-nitrophenyl)-1,2-dihydro-3H-pyrazol-3-one [Sharma 2020]; ethyl 2-(2-ethoxy-2-oxoethyl)-2,5-dihydro-1H-benzo[b][1,4]diazepine-3-carboxylate (the inhibitor is believed to hamper the captivating step of the synthetic pathway, as a result of which inadequacy of IPP pool will definitely foster the endurance of parasite in the intraerythrocytic stage) [Sharma 2020]; in silico identification and biological evaluation of inhibitors targeting 1-deoxy-D-xylulose-5-phosphate reductoisomerase, structure-based computational approach and biological evaluation, docking and binding mode estimation and molecular dynamics simulation, overview. Inhibitor screening in different database sources such as ZINC, NCI, ChemDB, PubChem, and Drugbank [Sharma 2020]; (2R)-3-[4-(hydroxymethyl)-4-[[4-(hydroxymethyl)phenyl]methyl]piperidin-1-yl]propane-1,2-diol [Wadood 2017]; (2R)-3-[4-[2-[(cyclohexa-2,4-dien-1-yl)oxy]ethyl]-4-(hydroxymethyl)piperidin-1-yl]propane-1,2-diol [Wadood 2017]; (2R)-3-[[[1-butyl-2-(cyclobutylmethanesulfonyl)-1H-imidazol-5-yl]methyl](methyl)amino]propane-1,2-diol [Wadood 2017]; (3R)-1-(2,2-dimethylpropyl)-3-hydroxy-3-([[(5-methyl-4H-1,2,4-triazol-3-yl)methyl]amino]methyl)piperidin-2-one [Wadood 2017]; (3S)-1-(cyclopropylmethyl)-3-([[(4,5-dimethyl-1,3-thiazol-2-yl)methyl]amino]methyl)-3-hydroxypiperidin-2-one [Wadood 2017]; (3S,4R)-3-((2S)-1-(6,7-dimethoxy-4-(pyrrolidin-1-yl)-1,7,8,8a-tetrahydroquinazolin-2-yl)-4-hydroxybutan-2-yl)-4-hydroxytetrahydrothiophene 1,1-dioxide [Wadood 2017]; (4-chloro-2-[[1-(2,3-dihydroxypropyl)piperidin-4-yl]oxy]phenyl)(piperidin-1-yl)methanone [Wadood 2017]
Inhibitors (-) in Plasmodium falciparum: (5R)-5-[1-[(2R)-2,3-dihydroxypropyl]piperidin-4-yl]-5-(3-phenylpropyl)imidazolidine-2,4-dione [Wadood 2017]; 1-[(2S)-2,3-dihydroxypropyl]-N-[3-(furan-2-yl)phenyl]piperidine-4-carboxamide [Wadood 2017]; 4-butyl-6-[4-([[(2R)-2,3-dihydroxypropyl](methyl)amino]methyl)phenyl]pyridin-2(1H)-one [Wadood 2017]; ethyl 1-[(2R)-2,3-dihydroxypropyl]-4-(2-phenoxyethyl)piperidine-4-carboxylate [Wadood 2017]; ethyl 1-[(2R)-2,3-dihydroxypropyl]-4-[[2-(trifluoromethyl)phenyl]methyl]piperidine-4-carboxylate [Wadood 2017]; fosmidomycin (the DXR inhibitor shows safety as well as efficacy against Plasmodium falciparum malaria in clinical trials) [Wadood 2017]; methyl N-([(3S)-1-[(2,3-difluorophenyl)methyl]-3-hydroxy-2-oxopiperidin-3-yl]methyl)glycinate [Wadood 2017]; computational design of potent inhibitors for deoxyxylulose 5-phosphate reductoisomerase and prediction of pharmacokinetics and pharmacodynamics, active site binding, molecular docking, and complex-based pharmacophore modeling, binding structures, overview [Wadood 2017]; [2-([1-[(2R)-2,3-dihydroxypropyl]piperidin-4-yl]oxy)phenyl](piperidin-1-yl)methanone [Wadood 2017]; [3-[acetyl(hydroxy)amino]-1-(1,4-dihydropyridin-4-yl)propyl]phosphonic acid [Wadood 2017]
Ki in Plasmodium falciparum: 0.0000019 mM for [3-[acetyl(hydroxy)amino]-1-(pyridin-3-yl)propyl]phosphonic acid (pH 7.5, 22°C) [Xue 2013]; 0.0000089 mM for [3-[formyl(hydroxy)amino]-1-(pyridin-4-yl)propyl]phosphonic acid (pH 7.5, 22°C) [Xue 2013]; 0.000013 mM for [3-[formyl(hydroxy)amino]-1-(pyridin-3-yl)propyl]phosphonic acid (pH 7.5, 22°C) [Xue 2013]; 0.000013 mM for [3-[acetyl(hydroxy)amino]-1-(pyridin-4-yl)propyl]phosphonic acid (pH 7.5, 22°C) [Xue 2013]; 0.000021 mM for fosmidomycin (pH 7.5, 22°C) [Xue 2013]; 0.000085 mM for [3-[acetyl(hydroxy)amino]-1-phenylpropyl]phosphonic acid (pH 7.5, 22°C) [Xue 2013]; 0.00048 mM for [3-[formyl(hydroxy)amino]-1-phenylpropyl]phosphonic acid (pH 7.5, 22°C) [Xue 2013]
IC50 in Plasmodium falciparum: 0.000301 mM for fosmidomycin [Tahar 2007]; 0.118 mM for FR900098 [Tahar 2007]; 0.000018 mM for FR-900098 [Giessmann 2008]; 0.000032 mM for fosmidomycin [Giessmann 2008]; 0.0004 mM for 3-(hydroxy([(4-phenoxybutanoyl)amino]acetyl)amino)propylphosphonic acid [Giessmann 2008]; 0.0029 mM for 3-[hydroxy(([3-(trifluoromethoxy)benzoyl]amino)acetyl)amino]propylphosphonic acid [Giessmann 2008]; 0.0033 mM for 3-[([(cyclopropylcarbonyl)amino]acetyl)(hydroxy)amino]propylphosphonic acid [Giessmann 2008]; 0.0066 mM for 3-[hydroxy(([4-(1H-indol-3-yl)butanoyl]amino)acetyl)amino]propylphosphonic acid [Giessmann 2008]; 0.0093 mM for 3-(hydroxy([(2-phenylbutanoyl)amino]acetyl)amino)propylphosphonic acid [Giessmann 2008]; 0.0096 mM for 3-(hydroxy([(3-methylbutanoyl)amino]acetyl)amino)propylphosphonic acid [Giessmann 2008]; 0.012 mM for 3-[(([(3,4-dimethoxyphenyl)acetyl]amino)acetyl)(hydroxy)amino]propylphosphonic acid [Giessmann 2008]; 0.02 mM for 3-(hydroxy([(4-phenylbutanoyl)amino]acetyl)amino)propylphosphonic acid [Giessmann 2008]; 0.00017 mM for [3-[formyl(hydroxy)amino]-1-(pyridin-4-yl)propyl]phosphonic acid (pH 7.5, 22°C, IC50 versus proliferation of Plasmodium falciparum strain Dd2) [Xue 2013]; 0.00018 mM for [3-[formyl(hydroxy)amino]-1-(pyridin-4-yl)propyl]phosphonic acid (pH 7.5, 22°C, IC50 versus proliferation of Plasmodium falciparum strain 3D7) [Xue 2013]; 0.00018 mM for [3-[formyl(hydroxy)amino]-1-(pyridin-3-yl)propyl]phosphonic acid (pH 7.5, 22°C, IC50 versus proliferation of Plasmodium falciparum strain Dd2) [Xue 2013]; 0.00031 mM for [3-[acetyl(hydroxy)amino]-1-(pyridin-3-yl)propyl]phosphonic acid (pH 7.5, 22°C, IC50 versus proliferation of Plasmodium falciparum strain Dd2) [Xue 2013]; 0.00034 mM for [3-[formyl(hydroxy)amino]-1-(pyridin-3-yl)propyl]phosphonic acid (pH 7.5, 22°C, IC50 versus proliferation of Plasmodium falciparum strain 3D7) [Xue 2013]; 0.00044 mM for [3-[acetyl(hydroxy)amino]-1-(pyridin-3-yl)propyl]phosphonic acid (pH 7.5, 22°C, IC50 versus proliferation of Plasmodium falciparum strain 3D7) [Xue 2013]; 0.00044 mM for fosmidomycin (pH 7.5, 22°C, IC50 versus proliferation of Plasmodium falciparum strain Dd2) [Xue 2013]; 0.00046 mM for [3-[acetyl(hydroxy)amino]-1-(pyridin-4-yl)propyl]phosphonic acid (pH 7.5, 22°C, IC50 versus proliferation of Plasmodium falciparum strain Dd2) [Xue 2013]; 0.00063 mM for [3-[acetyl(hydroxy)amino]-1-(pyridin-4-yl)propyl]phosphonic acid (pH 7.5, 22°C, IC50 versus proliferation of Plasmodium falciparum strain 3D7) [Xue 2013]
IC50 in Plasmodium falciparum: 0.00117 mM for fosmidomycin (pH 7.5, 22°C, IC50 versus proliferation of Plasmodium falciparum strain 3D7) [Xue 2013]; 0.0017 mM for [3-[acetyl(hydroxy)amino]-1-phenylpropyl]phosphonic acid (pH 7.5, 22°C, IC50 versus proliferation of Plasmodium falciparum strain Dd2) [Xue 2013]; 0.0035 mM for [3-[acetyl(hydroxy)amino]-1-phenylpropyl]phosphonic acid (pH 7.5, 22°C, IC50 versus proliferation of Plasmodium falciparum strain 3D7) [Xue 2013]; 0.0000045 mM for [(3,4-dichlorophenyl)([2-[hydroxy(methyl)amino]-2-oxoethyl]sulfanyl)methyl]phosphonic acid (pH and temperature not specified in the publication) [Kesharwani 2021]; 0.000018 mM for FR-900098 (pH and temperature not specified in the publication) [Kesharwani 2021]; 0.000028 mM for [1-(3,4-dichlorophenyl)-3-[formyl(hydroxy)amino]propyl]phosphonic acid (pH and temperature not specified in the publication) [Kesharwani 2021]; 0.000036 mM for fosmidomycin (pH and temperature not specified in the publication) [Kesharwani 2021]; 0.00009 mM for [3-[acetyl(hydroxy)amino]-1-(3,4-dichlorophenyl)propyl]phosphonic acid (pH and temperature not specified in the publication) [Kesharwani 2021]; 0.00036 mM for ([[acetyl(hydroxy)amino]methoxy]methyl)phosphonic acid (pH and temperature not specified in the publication) [Kesharwani 2021]; 0.0049 mM for ([[formyl(hydroxy)amino]methoxy]methyl)phosphonic acid (pH and temperature not specified in the publication) [Kesharwani 2021]; 0.064 mM for [4-(2-acetylanilino)-4-oxobutyl]phosphonic acid (above, pH and temperature not specified in the publication) [Kesharwani 2021]; 0.064 mM for [4-(2-fluoroanilino)-4-oxobutyl]phosphonic acid (above, pH and temperature not specified in the publication) [Kesharwani 2021]; 0.064 mM for [4-[2-(methanesulfonyl)anilino]-4-oxobutyl]phosphonic acid (above, pH and temperature not specified in the publication) [Kesharwani 2021]; 0.00312 mM for 3,3-dimethyl-11-phenyl-2,3,4,5,10,11-hexahydro-1H-dibenzo[b,e][1,4]diazepin-1-one (pH 7.5, 22°C) [Sharma 2020]; 0.04 mM for ethyl 2-(2-ethoxy-2-oxoethyl)-2,5-dihydro-1H-benzo[b][1,4]diazepine-3-carboxylate (pH 7.5, 22°C) [Sharma 2020]; 0.1 mM for 4-(1-(4-hydroxy-2-oxo-2H-chromen-3-yl)-2-methylpropyl)-5-methyl-2-(4-nitrophenyl)-1,2-dihydro-3H-pyrazol-3-one (pH 7.5, 22°C) [Sharma 2020]; 0.125 mM for 3,3-dimethyl-11-phenyl-2,3,4,5,10,11-hexahydro-1H-dibenzo[b,e][1,4]diazepin-1-one (pH 7.5, 22°C) [Sharma 2020]; 0.125 mM for ethyl 2-(2-ethoxy-2-oxoethyl)-2,5-dihydro-1H-benzo[b][1,4]diazepine-3-carboxylate (pH 7.5, 22°C) [Sharma 2020]
Function in Plasmodium falciparum: metabolism (the 1-deoxy-D-xylulose-5-phosphate reductoisomerase is the second enzyme in the nonmevalonate isoprene biosynthesis pathway, catalyzing the reductive isomerization of 1-deoxy-D-xylulose-5-phosphate to 2-methyl-D-erythritol-4-phosphate for making isopentenyl diphosphate and dimethylallyl diphosphate) [Xue 2013]; metabolism (the enzyme is involved in a parasite-specific, isoprenoid biosynthetic DOXP/MEP pathway) [Bodill 2013]; malfunction (DXR is essential for the survival of the pathogen, and its inhibition leads to the antimalarial action) [Kesharwani 2021]; metabolism (1-deoxy-D-xylulose-5-phosphate reductoisomerase (DXR) catalyzes the second step of the nonmevalonate (or MEP) pathway that functions in several organisms and plants for the synthesis of isoprenoids) [Kesharwani 2021]; physiological function (DXR is essential for the survival of multiple pathogenic bacteria/parasites, including those that cause tuberculosis and malaria in humans) [Kesharwani 2021]
Variants in Plasmodium falciparum: H219Q (site-directed mutagenesis, the mutation decreased the affinity toward the substrate 1-deoxy-D-xylulose 5-phosphate with an 8-fold increase in the Km compared to the wild-type enzyme) [Singh 2006]
Subunits in Plasmodium falciparum: detailed three-dimensional modeling and analysis of structure-function relationship, comparative modeling through multiple alignment followed by intensive optimization, minimization, and validation, the three-dimensional structure shows monomeric subunit consisting of three domains: an N-terminal NADPH binding domain, a connective or linker domain, with most of the active site residues located in this domain, and a C-terminal domain [Singh 2006]; x * 47000, SDS-PAGE [Umeda 2010]
Molecular weight in Plasmodium falciparum: 63000 Da (gel filtration) [Wiesner 2000]; 47000 Da (x * 47000, SDS-PAGE) [Umeda 2010]
pH optimum in Plasmodium falciparum: 7.5 (assay at) [Bodill 2013, Sharma 2020]
Temperature optimum in Plasmodium falciparum: 37 °C (assay at) [Bodill 2013]; 22 °C (assay at room temperature) [Sharma 2020]
Storage in Plasmodium falciparum: -70°C [Giessmann 2008]
Crystal structure in Plasmodium falciparum: hanging-drop vapour-diffusion method in the presence of NADPH, data to 1.85 A resolution. Space group C2 [Umeda 2010]; generation of homology model and ligand docking studies [Goble 2010]
Cloning in Plasmodium falciparum: into the pQE31 expression vector resulting in an amino-terminal His6 fusion [Giessmann 2008]; expression in Escherichia coli [Umeda 2010]; recombinant expression of His-tagged enzyme [Bodill 2013]
Purification in Plasmodium falciparum: by immobilized metal affinity chromatography on a Co column, ca. 90% pure [Giessmann 2008]; recombinant protein [Umeda 2010]; recombinant His-tagged enzyme by nickkel affinity chromatography and gel filtration [Bodill 2013]
Application in Plasmodium falciparum: drug development (the enzyme is a potential target for antimalarial drug development and chemotherapy) [Singh 2006]; medicine (50% inhibition of growth of parasite in cultured infected erythrocytes is 2-3 times lower with fetal bovine serum in the culture liquide than with human serum) [Tahar 2007]; medicine (study on inhibitory effect of antimalarial drugs in clinical isolates of Plasmodium falciparum. No correlation between chloroquine or pyrimethamine and fosmidomycin. Fosmidomycin is moderately active against both chloroquine-susceptible and chloroquine-resistant isolates) [Tahar 2007]; drug development (Escherichia coli Dxr represents a valuable model enzyme for the screening for new antimalarial compounds, since work with the Plasmodium falciparum Dxr is associated with considerably high effort due to the instability of this enzyme and the low yield of the available recombinant expression system, no major differences in the IC50 between Escherichia coli Dxr and Plasmodium falciparum Dxr) [Giessmann 2008]; drug development (1-deoxy-D-xylulose-5-phosphate reductoisomerase in the nonmevalonate isoprene biosynthesis pathway is a target for developing antimalarial drugs) [Xue 2013]; drug development (the enzyme is a target for the design of antimalarial drugs) [Bodill 2013]; drug development (enzyme DXR is an antimicrobial target) [Kesharwani 2021]
Names used in Plasmodium falciparum: DXR [Singh 2006, Giessmann 2008, Xue 2013, Bodill 2013, Kesharwani 2021, Wadood 2017]; 1-deoxyxylulose-5-phosphate reductoisomerase [Xue 2013]; 1-deoxy-D-xylulose-5-phosphate reductoisomerase [Bodill 2013]; DOXP-reductoisomerase [Bodill 2013]; 1-deoxy-D-xylulose 5-phosphate reductoisomerase [Kesharwani 2021, Wadood 2017]; PfDXR [Kesharwani 2021, Wadood 2017]

Protein in Synechocystis sp.: strain PCC6803, native and recombinant enzyme [Yin 2003]; strain PCC6803 [Phaosiri 2004, Fernandes 2005, Fernandes 2006, Woo 2006, Hasunuma 2008]
Reaction and mechanism in Synechocystis sp.: 2-C-methyl-D-erythritol 4-phosphate + NADP+ = 1-deoxy-D-xylulose 5-phosphate + NADPH + H+ (the conserved active site residue Trp204 is important in catalysis) [Fernandes 2005]; 2-C-methyl-D-erythritol 4-phosphate + NADP+ = 1-deoxy-D-xylulose 5-phosphate + NADPH + H+ (reaction mechanism via 2-C-methylerythrose 4-phosphate intermediate) [Woo 2006]
Natural substrates and products in Synechocystis sp.: 1-deoxy-D-xylulose 5-phosphate + NADPH + H+ -> 2-C-methyl-D-erythritol 4-phosphate + NADP+ [Fernandes 2005]; 1-deoxy-D-xylulose 5-phosphate + NADPH + H+ -> 2-C-methyl-D-erythritol 4-phosphate + NADP+ (second step of the methylerythritol 4-phosphate pathway) [Fernandes 2006]; 1-deoxy-D-xylulose 5-phosphate + NADPH + H+ -> 2-C-methyl-D-erythritol 4-phosphate + NADP+ (step in the methylerythritol 4-phosphate pathway) [Woo 2006]
Substrates and products in Synechocystis sp.: 1-deoxy-D-xylulose-5-phosphate + NADPH -> methyl-D-erythritol-4-phosphate + NADP+ [Yin 2003]; (3R,4S)-dihydroxy-5-oxohexylphosphonic acid + NADPH -> ? + NADP+ [Phaosiri 2004]; 1,2-dideoxy-D-threo-3-hexulose 6-phosphate + NADPH + H+ -> 2-C-ethyl-D-erythritol 4-phosphate + NADP+ (i.e. 1-methyl-1-deoxy-D-xylulose 5-phosphate or M-DXP, a substrate analogue whichis inactive with the wild-type but active with mutant W204F) [Fernandes 2005]; 1-deoxy-D-xylulose 5-phosphate + NADPH + H+ -> 2-C-methyl-D-erythritol 4-phosphate + NADP+ (i.e. DXP) [Fernandes 2005, Woo 2006]; substrate synthesis and product identification method, overview [Fernandes 2005]; 1-deoxy-D-xylulose 5-phosphate + NADPH + H+ -> 2-C-methyl-D-erythritol 4-phosphate + NADP+ [Fernandes 2006]
Cofactors in Synechocystis sp.: NADPH [Yin 2003, Phaosiri 2004, Fernandes 2005, Fernandes 2006, Woo 2006]
Metals and ions in Synechocystis sp.: Co2+ (required, Km-value 0.001 mM) [Yin 2003]; Mg2+ (Km-value 2.37 mM) [Yin 2003]; Mn2+ (may substitute for Co2+, Km-value 0.0015 mM) [Yin 2003]; Mn2+ (required) [Fernandes 2005]; Mn2+ (required for activity) [Fernandes 2006]; Mg2+ (a divalent metal ion is absolutely required for activity, involved in catalysis) [Woo 2006]; Mn2+ (a divalent metal ion is absolutely required for activity, involved in catalysis) [Woo 2006]
Inhibitors (-) in Synechocystis sp.: NaCl (100 mM, 87% residual activity) [Yin 2003]; (2S,3R)-dihydroxybutyramide 4-phosphate (50% inhibition at 0.09 mM) [Phaosiri 2004]; (3S)-hydroxypentan-2-one 5-phosphate (50% inhibition at 0.03 mM) [Phaosiri 2004]; (4S)-hydroxypentan-2-one 5-phosphate (50% inhibition at 0.15 mM) [Phaosiri 2004]; 1,2-dideoxy-D-threo-3-hexulose 6-phosphate (50% inhibition at 0.63 mM) [Phaosiri 2004]; 1-deoxy-L-ribulose 5-phosphate (50% inhibition at 0.18 mM) [Phaosiri 2004]; 1,2-dideoxy-D-threo-3-hexulose 6-phosphate (weak, competitive inhibition, a highly conserved tryptophan residue in the flexible loop is blocked by the substrate analog) [Fernandes 2005]; fosmidomycin [Fernandes 2006, Woo 2006]; 4-(N-formyl-N-hydroxy-amino)-butyric acid [Woo 2006]; fosfoxacin (phosphate analogue of fosmidomycin) [Woo 2006]; FR900098 (N-acetyl analogue of fosmidomycin) [Woo 2006]; phosphoric acid mono-[2-(N-acetyl-N-hydroxy-amino)-ethyl]-ester [Woo 2006]; sulfamic acid 2-(N-formyl-N-hydroxy-amino)-ethyl ester [Woo 2006]; [3-(N-acetyl-N-methyl-amino)propyl]-phosphonic acid [Woo 2006]; [3-(N-formyl-N-methyl-amino)-propyl]-phosphonic acid [Woo 2006]; [4-(hydroxyamino)-4-oxobutyl]phosphonic acid [Woo 2006]
Ki in Synechocystis sp.: 0.63 mM for 1,2-dideoxy-D-threo-3-hexulose 6-phosphate (pH 7.8, 37°C, recombinant wild-type enzyme) [Fernandes 2005]; 0.000002 mM for phosphoric acid mono-[2-(N-acetyl-N-hydroxy-amino)-ethyl]-ester (pH 7.5, 37°C) [Woo 2006]; 0.000019 mM for fosfoxacin (pH 7.5, 37°C) [Woo 2006]; 0.000057 mM for fosmidomycin (pH 7.5, 37°C) [Woo 2006]; 0.0009 mM for FR900098 (pH 7.5, 37°C) [Woo 2006]; 0.24 mM for 4-(N-formyl-N-hydroxy-amino)-butyric acid (pH 7.5, 37°C) [Woo 2006]; 2.4 mM for [4-(hydroxyamino)-4-oxobutyl]phosphonic acid (pH 7.5, 37°C) [Woo 2006]; 2.8 mM for sulfamic acid 2-(N-formyl-N-hydroxy-amino)-ethyl ester (pH 7.5, 37°C) [Woo 2006]; 3.6 mM for [3-(N-acetyl-N-methyl-amino)propyl]-phosphonic acid (pH 7.5, 37°C) [Woo 2006]; 5 mM for [3-(N-formyl-N-methyl-amino)-propyl]-phosphonic acid (pH 7.5, 37°C) [Woo 2006]
KM in Synechocystis sp.: 0.001 mM for NADPH (pH 7.5, 37°C, presence of 1 mM Co2+) [Yin 2003]; 0.0033 mM for NADPH (pH 7.5, 37°C, presence of 1 mM Mn2+) [Yin 2003]; 0.005 mM for NADPH (pH 7.5, 37°C, presence of 1 mM Mg2+) [Yin 2003]; 0.063 mM for 1-deoxy-D-xylulose-5-phosphate (pH 7.5, 37°C, presence of 1 mM Co2+) [Yin 2003]; 0.134 mM for 1-deoxy-D-xylulose-5-phosphate (pH 7.5, 37°C, presence of 1 mM Mg2+) [Yin 2003]; 0.195 mM for 1-deoxy-D-xylulose-5-phosphate (pH 7.5, 37°C, presence of 1 mM Mn2+) [Yin 2003]; 0.69 mM for (3R,4S)-dihydroxy-5-oxohexylphosphonic acid [Phaosiri 2004]; 0.17 mM for 1-deoxy-D-xylulose 5-phosphate (pH 7.8, 37°C, recombinant wild-type enzyme) [Fernandes 2005]; 0.42 mM for 1-deoxy-D-xylulose 5-phosphate (pH 7.8, 37°C, recombinant mutant W204F) [Fernandes 2005]; 1.3 mM for 1,2-dideoxy-D-threo-3-hexulose 6-phosphate (pH 7.8, 37°C, recombinant mutant W204F) [Fernandes 2005]; 2.9 mM for 1-deoxy-D-xylulose 5-phosphate (pH 7.8, 37°C, recombinant mutant W204L) [Fernandes 2005]; 5 mM for 1-deoxy-D-xylulose 5-phosphate (pH 7.8, 37°C, recombinant mutant W204V) [Fernandes 2005]; 12 mM for 1-deoxy-D-xylulose 5-phosphate (pH 7.8, 37°C, recombinant mutant W204A) [Fernandes 2005]; kinetics, recombinant His-tagged wild-type and mutant enzymes [Fernandes 2006]
kcat in Synechocystis sp.: 0.04 s-1 for 1,2-dideoxy-D-threo-3-hexulose 6-phosphate (pH 7.8, 37°C, recombinant mutant W204F) [Fernandes 2005]; 0.16 s-1 for 1-deoxy-D-xylulose 5-phosphate (pH 7.8, 37°C, recombinant mutant W204A) [Fernandes 2005]; 0.26 s-1 for 1-deoxy-D-xylulose 5-phosphate (pH 7.8, 37°C, recombinant mutant W204L) [Fernandes 2005]; 0.54 s-1 for 1-deoxy-D-xylulose 5-phosphate (pH 7.8, 37°C, recombinant mutant W204V) [Fernandes 2005]; 10 s-1 for 1-deoxy-D-xylulose 5-phosphate (pH 7.8, 37°C, recombinant mutant W204F) [Fernandes 2005]; 17 s-1 for 1-deoxy-D-xylulose 5-phosphate (pH 7.8, 37°C, recombinant wild-type enzyme) [Fernandes 2005]
Localisation in Synechocystis sp.: plastid [Hasunuma 2008]
Variants in Synechocystis sp.: W204A (site-directed mutagenesis, the mutant shows reduced activity and altered kinetics compared to the wild-type enzyme) [Fernandes 2005]; W204F (site-directed mutagenesis, the mutant shows reduced activity and altered kinetics compared to the wild-type enzyme, the mutant is active with the substrate analogue 1,2-dideoxy-D-threo-3-hexulose 6-phosphate in contrast to the wild-type enzyme) [Fernandes 2005]; W204L (site-directed mutagenesis, the mutant shows reduced activity and altered kinetics compared to the wild-type enzyme) [Fernandes 2005]; W204V (site-directed mutagenesis, the mutant shows reduced activity and altered kinetics compared to the wild-type enzyme) [Fernandes 2005]; D152A (site-directed mutagenesis, active site mutant, in sense and antisense orientation, 4.1% activity compared to the wild-type enzyme) [Fernandes 2006]; D152N (site-directed mutagenesis, active site mutant, in sense and antisense orientation, inactive mutant) [Fernandes 2006]; E154D (site-directed mutagenesis, active site mutant, in sense and antisense orientation, 0.28% activity compared to the wild-type enzyme) [Fernandes 2006]; E154Q (site-directed mutagenesis, active site mutant, in sense and antisense orientation, 0.008% activity compared to the wild-type enzyme) [Fernandes 2006]; E223H (site-directed mutagenesis, active site mutant, in sense and antisense orientation, 0.007% activity compared to the wild-type enzyme) [Fernandes 2006]; E223Q (site-directed mutagenesis, active site mutant, in sense and antisense orientation, inactive mutant) [Fernandes 2006]; H155A (site-directed mutagenesis, active site mutant, in sense and antisense orientation, 32% activity compared to the wild-type enzyme) [Fernandes 2006]; M206A (site-directed mutagenesis, active site mutant, in sense and antisense orientation, 9% activity compared to the wild-type enzyme) [Fernandes 2006]; M206V (site-directed mutagenesis, active site mutant, in sense and antisense orientation, inactive mutant) [Fernandes 2006]; S153A (site-directed mutagenesis, active site mutant, in sense and antisense orientation, 0.11% activity compared to the wild-type enzyme) [Fernandes 2006]; S153N (site-directed mutagenesis, active site mutant, in sense and antisense orientation, 0.76% activity compared to the wild-type enzyme) [Fernandes 2006]; S153T (site-directed mutagenesis, active site mutant, in sense and antisense orientation, 4.8% activity compared to the wild-type enzyme) [Fernandes 2006]
Variants in Synechocystis sp.: transplastomic tobacco plants that overproduce enzyme show an increase in the content of various isoprenoids such as chlorophyll, alpha,beta carotene, lutein, antheraxanthin, solanesol and beta-sitosterol with qualitative change in isoprenoid composition. Growth phenotype of transplastomic strains is similar to wild-type [Hasunuma 2008]
Subunits in Synechocystis sp.: dimer (x * 42500, SDS-PAGE) [Yin 2003]
Molecular weight in Synechocystis sp.: 42500 Da (x * 42500, SDS-PAGE) [Yin 2003]; 75000 Da (PAGE) [Yin 2003]
pH optimum in Synechocystis sp.: 7.5-8 [Yin 2003]; 7.8 (assay at) [Fernandes 2005, Fernandes 2006]; 7.5 (assay at) [Woo 2006]
Temperature optimum in Synechocystis sp.: 55 °C [Yin 2003]; 37 °C (assay at) [Fernandes 2005, Fernandes 2006, Woo 2006]
Cloning in Synechocystis sp.: overexpression of N-terminally His6-tagged wild-type and mutant enzymes in Escherichia coli [Fernandes 2005]; expression of His-tagged wild-type and mutant enzymes in Escherichia coli [Fernandes 2006]; expression in Nicotiana tabacum [Hasunuma 2008]
Purification in Synechocystis sp.: recombinant His6-tagged wild-type and mutant enzymes from Escherichia coli by metal ion affinity chromatography [Fernandes 2005]; recombinant His-tagged wild-type and mutant enzymes from Escherichia coli by metal ion affinity chromatography [Fernandes 2006]
Application in Synechocystis sp.: drug development (the enzyme is a target for antibacterial agents and inhibitor design) [Woo 2006]
Names used in Synechocystis sp.: DXP reductoisomerase [Fernandes 2005]; DXR [Fernandes 2005, Fernandes 2006, Woo 2006]; 1-deoxy-D-xylulose 5-phosphate reductoisomerase [Fernandes 2006, Woo 2006]

Protein in Arabidopsis thaliana: DXR (Q9XFS9) [Carretero-Paulet 2002, Sando 2008]; DXR (Q9XFS9) (DXR; gene ispC) [Rohdich 2006]; DXR (Q9XFS9) (gene ispC) [Hsieh 2005]; studied in [Lauw 2008, Xing 2010, Mendoza-Poudereux 2014]
Natural substrates and products in Arabidopsis thaliana: participation in the control of the 2-C-methyl-D-erythritol 4-phosphate pathway [Carretero-Paulet 2002]; 1-deoxy-D-xylulose 5-phosphate + NADPH + H+ <=> 2-C-methyl-D-erythritol 4-phosphate + NADP+ (second step of the deoxyxylulose 5-phosphate/methylerythritol 4-phosphate pathway with end product isopentenylphosphate) [Rohdich 2006]; 1-deoxy-D-xylulose 5-phosphate + NADPH + H+ -> 2-C-methyl-D-erythritol 4-phosphate + NADP+ (second committed step in isopentenyl diphosphate biosynthesis via the plastidial nonmevalonate pathway of isoprenoid biosynthesis, overview) [Hsieh 2005]
Substrates and products in Arabidopsis thaliana: 1-deoxy-D-xylulose 5-phosphate + NAD(P)H + H+ <=> 2-C-methyl-D-erythritol 4-phosphate + NAD(P)+ (the forward reaction is preferred) [Rohdich 2006]; 1-deoxy-D-xylulose 5-phosphate + NADPH + H+ -> 2-C-methyl-D-erythritol 4-phosphate + NADP+ [Hsieh 2005, Sando 2008]; 2C-methyl-D-erythritol 4-phosphate + 2C-methyl-D-erythritol 4-phosphate + NADP+ <=> ? + NADPH (in reaction mixtures containing 0.150.25 mM IspC from Escherichia coli, Mycobacterium tuberculosis or Arabidopsis thaliana, the reversible reaction can be followed over thousands of reaction cycles. No fragment exchange, and the frequency of exchange, if any, is less than 5 p.p.m. per catalytic cycle) [Lauw 2008]; 2C-methyl-D-erythritol 4-phosphate + hydroxyacetone + NADP+ -> ? + NADPH (reaction mixtures containing 0.23-0.25 mM IspC from Escherichia coli, Mycobacterium tuberculosis or Arabidopsis thaliana) [Lauw 2008]; glycolaldehyde phosphate + hydroxyacetone + NADPH -> ? + NADP+ (reaction mixtures containing 0.21-0.34 mM IspC from Escherichia coli, Mycobacterium tuberculosis or Arabidopsis thaliana) [Lauw 2008]; IspC does not catalyze the isomerisation of 1-deoxy-D-xylulose 5-phosphate to give 1-deoxy-L-ribulose 5-phosphate. Active site of IspC is located close to the surface, a flexible loop at the active site (amino acids 206216) is able to fold into at least three different conformations [Lauw 2008]
Cofactors in Arabidopsis thaliana: NAD+ [Rohdich 2006]; NADH (14% of the activity with NADPH) [Rohdich 2006]; NADP+ [Rohdich 2006, Lauw 2008]; NADPH [Rohdich 2006, Hsieh 2005, Sando 2008, Lauw 2008]
Metals and ions in Arabidopsis thaliana: Mg2+ (a divalent cation is absolutely required, optimal at 10 mM, the enzyme prefers Mn2+ or Mg2+) [Rohdich 2006]; Mn2+ (a divalent cation is absolutely required, the enzyme prefers Mn2+ or Mg2+) [Rohdich 2006]
Activators (+) in Arabidopsis thaliana: the enzyme is inducible by light [Hsieh 2005]
Inhibitors (-) in Arabidopsis thaliana: fosmidomycin [Rohdich 2006]
Ki in Arabidopsis thaliana: 0.000085 mM for fosmidomycin (pH 8.0, 37°C, recombinant pseudomature enzyme) [Rohdich 2006]
KM in Arabidopsis thaliana: 0.03 mM for NADPH (pH 8.0, 37°C, recombinant pseudomature enzyme) [Rohdich 2006]; 0.132 mM for 1-deoxy-D-xylulose 5-phosphate (pH 8.0, 37°C, recombinant pseudomature enzyme) [Rohdich 2006]; 0.47-1 mM for NADP+ (pH 8.0, 37°C, recombinant pseudomature enzyme) [Rohdich 2006]; 0.972 mM for 2-C-methyl-D-erythritol 4-phosphate (pH 8.0, 37°C, recombinant pseudomature enzyme) [Rohdich 2006]
kcat in Arabidopsis thaliana: 1.6 s-1 for NADP+ (pH 8.0, 37°C, recombinant pseudomature enzyme) [Rohdich 2006]; 1.6 s-1 for 2-C-methyl-D-erythritol 4-phosphate (pH 8.0, 37°C, recombinant pseudomature enzyme) [Rohdich 2006]; 4.4 s-1 for NADPH (pH 8.0, 37°C, recombinant pseudomature enzyme) [Rohdich 2006]; 4.4 s-1 for 1-deoxy-D-xylulose 5-phosphate (pH 8.0, 37°C, recombinant pseudomature enzyme) [Rohdich 2006]
Specific activity in Arabidopsis thaliana: 2.1 µmol/min/mg (purified recombinant pseudomature enzyme, reverse reaction) [Rohdich 2006]; 5.6 µmol/min/mg (purified recombinant pseudomature enzyme, forward reaction) [Rohdich 2006]
Function in Arabidopsis thaliana: physiological function (a dxr gene T-DNA insertion mutant shows albino and dwarf phenotype. The mutant does not bolt, has a significantly reduced number of trichomes and most of the stomata cannot close normally in the leaves. Two transgenic co-suppression lines produce more yellow inflorescences and albino sepals with no trichomes. The transcription levels of genes involved in trichome initiation are strongly affected in the mutants. Exogenous application of gibberellic acid GA3 can partially rescue the dwarf phenotype and the trichome initiation of the insertion mutant, and exogenous application of abscisic acid can rescue the stomata closure defect) [Xing 2010]; physiological function (in transgenic spike lavender plants (Lavandula latifolia) constitutively expressing the Arabidopsis thaliana DXR gene, a clear correlation between transcript accumulation and monoterpene production cannot be established. The DXR enzyme does not play a crucial role in the synthesis of plastidial monoterpene precursors) [Mendoza-Poudereux 2014]
Localisation in Arabidopsis thaliana: chloroplast [Carretero-Paulet 2002]
Source tissue in Arabidopsis thaliana: leaf [Carretero-Paulet 2002]
Post-translational modification in Arabidopsis thaliana: N-terminal transit peptide for plastid localization [Carretero-Paulet 2002]
Variants in Arabidopsis thaliana: 2-C-methyl-D-erythritol 4-phosphate pathway gene-disrupted Escherichia coli mutants. DXR is functionally active in Escherichia coli mutant DYM1 [Sando 2008]
pH optimum in Arabidopsis thaliana: 8 [Rohdich 2006]
Temperature optimum in Arabidopsis thaliana: 37 °C [Rohdich 2006]
Temperature range in Arabidopsis thaliana: 35-42 °C (90% of maximal activity within this range) [Rohdich 2006]
pH stability in Arabidopsis thaliana: 7.5 (maximally stable at) [Rohdich 2006]
Thermal stability in Arabidopsis thaliana: 20 °C (purifed recombinant enzyme, 24 h, 78% remaining activity) [Rohdich 2006]; 37 °C (purifed recombinant enzyme, 24 h, 30% remaining activity) [Rohdich 2006]

References:
[Wiesner 2000] Wiesner, J.; Hintz, M.; Altincicek, B.; Sanderbrand, S.; Weidemeyer, C.; Beck, E.; Jomaa, H. Plasmodium falciparum: Detection of the deoxyxylulose 5-phosphate reductoisomerase activity (2000), Exp. Parasitol., 96, 182-186.
[Yin 2003] Yin, X.; Proteau, P.J. Characterization of native and histidine-tagged deoxyxylulose 5-phosphate reductoisomerase from the cyanobacterium Synechocystis sp. PCC6803 (2003), Biochim. Biophys. Acta, 1652, 75-81.
[Phaosiri 2004] Phaosiri, C.; Proteau, P.J. Substrate analogs for the investigation of deoxyxylulose 5-phosphate reductoisomerase inhibition: synthesis and evaluation (2004), Bioorg. Med. Chem. Lett., 14, 5309-5312.
[Carretero-Paulet 2002] Carretero-Paulet, L.; Ahumada, I.; Cunillera, N.; Rodriguez-Concepcion, M.; Ferrer, A.; Boronat, A.; Campos, N. Expression and molecular analysis of the Arabidopsis DXR gene encoding 1-deoxy-D-xylulose 5-phosphate reductoisomerase, the first committed enzyme of the 2-C-methyl-D-erythritol 4-phosphate pathway (2002), Plant Physiol., 129, 1581-1591.
[Fernandes 2005] Fernandes, R.P.; Phaosiri, C.; Proteau, P.J. Mutation in the flexible loop of 1-deoxy-D-xylulose 5-phosphate reductoisomerase broadens substrate utilization (2005), Arch. Biochem. Biophys., 444, 159-164.
[Fernandes 2006] Fernandes, R.P.; Proteau, P.J. Kinetic characterization of Synechocystis sp. PCC6803 1-deoxy-D-xylulose 5-phosphate reductoisomerase mutants (2006), Biochim. Biophys. Acta, 1764, 223-229.
[Woo 2006] Woo, Y.H.; Fernandes, R.P.; Proteau, P.J. Evaluation of fosmidomycin analogs as inhibitors of the Synechocystis sp. PCC6803 1-deoxy-D-xylulose 5-phosphate reductoisomerase (2006), Bioorg. Med. Chem., 14, 2375-2385.
[Rohdich 2006] Rohdich, F.; Lauw, S.; Kaiser, J.; Feicht, R.; Koehler, P.; Bacher, A.; Eisenreich, W. Isoprenoid biosynthesis in plants - 2C-methyl-D-erythritol-4-phosphate synthase (IspC protein) of Arabidopsis thaliana (2006), FEBS J., 273, 4446-4458.
[Singh 2006] Singh, N.; Cheve, G.; Avery, M.A.; McCurdy, C.R. Comparative protein modeling of 1-deoxy-D-xylulose-5-phosphate reductoisomerase enzyme from Plasmodium falciparum: a potential target for antimalarial drug discovery (2006), J. Chem. Inf. Model., 46, 1360-1370.
[Hsieh 2005] Hsieh, M.H.; Goodman, H.M. The Arabidopsis IspH homolog is involved in the plastid nonmevalonate pathway of isoprenoid biosynthesis (2005), Plant Physiol., 138, 641-653.
[Tahar 2007] Tahar, R.; Basco, L.K. Molecular epidemiology of malaria in Cameroon. XXV. In vitro activity of fosmidomycin and its derivatives against fresh clinical isolates of Plasmodium falciparum and sequence analysis of 1-deoxy-D-xylulose 5-phosphate reductoisomerase (2007), Am. J. Trop. Med. Hyg., 77, 214-220.
[Hasunuma 2008] Hasunuma, T.; Takeno, S.; Hayashi, S.; Sendai, M.; Bamba, T.; Yoshimura, S.; Tomizawa, K.; Fukusaki, E.; Miyake, C. Overexpression of 1-deoxy-D-xylulose-5-phosphate reductoisomerase gene in chloroplast contributes to increment of isoprenoid production (2008), J. Biosci. Bioeng., 105, 518-526.
[Sando 2008] Sando, T.; Takeno, S.; Watanabe, N.; Okumoto, H.; Kuzuyama, T.; Yamashita, A.; Hattori, M.; Ogasawara, N.; Fukusaki, E.; Kobayashi, A. Cloning and characterization of the 2-C-methyl-D-erythritol 4-phosphate (MEP) pathway genes of a natural-rubber producing plant, Hevea brasiliensis (2008), Biosci. Biotechnol. Biochem., 72, 2903-2917.
[Giessmann 2008] Giessmann, D.; Heidler, P.; Haemers, T.; Van Calenbergh, S.; Reichenberg, A.; Jomaa, H.; Weidemeyer, C.; Sanderbrand, S.; Wiesner, J.; Link, A. Towards new antimalarial drugs: synthesis of non-hydrolyzable phosphate mimics as feed for a predictive QSAR study on 1-deoxy-D-xylulose-5-phosphate reductoisomerase inhibitors (2008), Chem. Biodivers., 5, 643-656.
[Lauw 2008] Lauw, S.; Illarionova, V.; Bacher, A.; Rohdich, F.; Eisenreich, W. Biosynthesis of isoprenoids: studies on the mechanism of 2C-methyl-D-erythritol-4-phosphate synthase (2008), FEBS J., 275, 4060-4073.
[Umeda 2010] Umeda, T.; Tanaka, N.; Kusakabe, Y.; Nakanishi, M.; Kitade, Y.; Nakamura, K.T. Crystallization and preliminary X-ray crystallographic study of 1-deoxy-D-xylulose 5-phosphate reductoisomerase from Plasmodium falciparum (2010), Acta Crystallogr. Sect. F, 66, 330-332.
[Xing 2010] Xing, S.; Miao, J.; Li, S.; Qin, G.; Tang, S.; Li, H.; Gu, H.; Qu, L.J. Disruption of the 1-deoxy-D-xylulose-5-phosphate reductoisomerase (DXR) gene results in albino, dwarf and defects in trichome initiation and stomata closure in Arabidopsis (2010), Cell Res., 20, 688-700.
[Goble 2010] Goble, J.L.; Adendorff, M.R.; de Beer, T.A.; Stephens, L.L.; Blatch, G.L. The malarial drug target Plasmodium falciparum 1-deoxy-D-xylulose-5-phosphate reductoisomerase (PfDXR): development of a 3-D model for identification of novel, structural and functional features and for inhibitor screening (2010), Protein Pept. Lett., 17, 109-120.
[Xue 2013] Xue, J.; Diao, J.; Cai, G.; Deng, L.; Zheng, B.; Yao, Y.; Song, Y. Antimalarial and structural studies of pyridine-containing inhibitors of 1-deoxyxylulose-5-phosphate reductoisomerase (2013), ACS Med. Chem. Lett., 4, 278-282.
[Bodill 2013] Bodill, T.; Conibear, A.C.; Mutorwa, M.K.; Goble, J.L.; Blatch, G.L.; Lobb, K.A.; Klein, R.; Kaye, P.T. Exploring DOXP-reductoisomerase binding limits using phosphonated N-aryl and N-heteroarylcarboxamides as DXR inhibitors (2013), Bioorg. Med. Chem., 21, 4332-4341.
[Mendoza-Poudereux 2014] Mendoza-Poudereux, I.; Munoz-Bertomeu, J.; Arrillaga, I.; Segura, J. Deoxyxylulose 5-phosphate reductoisomerase is not a rate-determining enzyme for essential oil production in spike lavender (2014), J. Plant Physiol., 171, 1564-1570.
[Kesharwani 2021] Kesharwani, S.; Sundriyal, S. Non-hydroxamate inhibitors of 1-deoxy-D-xylulose 5-phosphate reductoisomerase (DXR) a critical review and future perspective (2021), Eur. J. Med. Chem., 213, 113055 .
[Sharma 2020] Sharma, D.; Dada, R.; Tejavath, K.; Rai, P.; Soni, R.; Yaragorla, S.; Bhatt, T. A paradigm towards the antimalarial quest in silico identification and biological evaluation of novel inhibitors targeting 1-deoxy-D-xylulose-5-phosphate reductoisomerase (2020), J. Biomol. Struct. Dyn., 38, 295-301 .
[Wadood 2017] Wadood, A.; Ghufran, M.; Hassan, S.; Khan, H.; Azam, S.; Rashid, U. In silico identification of promiscuous scaffolds as potential inhibitors of 1-deoxy-D-xylulose 5-phosphate reductoisomerase for treatment of falciparum malaria (2017), Pharm. Biol., 55, 19-32 .